Possible Homo sapiens genes, matched automatically to the figure's text: MFAP1, CAST, IL22, IL17A

Caption: Neutrophil response toward the microbiota. (A) Under steady state, the microbiota induces a regulatory network that suppresses neutrophil recruitment to prevent inflammatory responses toward the epithelium and commensals. (B) SFB and other commensals can induce Th17 cells, which secrete IL-17 to recruit neutrophils to the intestinal epithelium, resulting in a negative feedback control of the microbiota by neutrophils. Neutrophils also produce IL-22, which can elicit AMP secretion from the epithelium and IgA production from intestinal B cells. (C) Macrophages and dendritic cells in the mucosal system constitutively produce large amounts of pro-IL1β, the inactive form of the pleiotropic cytokine IL-1β. Signals from pathogenic microorganisms trigger the conversion through the NLRC4 inflammasome pathway, which induces robust neutrophil recruitment. Recruited neutrophils can migrate into the lumen of intestine to form an organized intraluminal structure that prevents translocation and expansion of both commensal and pathogenic species. (D) Certain pathogenic species, such as Salmonella, can take advantage of neutrophil-mediated defense mechanisms to acquire growth advantages by using S4O62− as an electron acceptor. S2O32−, thiosulfate; S4O62−, tetrathionate; Th, T helper.
Paper: Cross talk between neutrophils and the microbiota. Dachuan Zhang, et al. Blood. 2019 May 16;133(20):2168-2177. PMC6524562, Figure 2
Pathway figure: Neutrophil response toward the microbiota
